# PHO84 regulon

Organism: Saccharomyces cerevisiae S288c
Source: YEASTRACT+
Targets: 1 genes: 0 with DNA binding evidence, 1 with expression evidence, 0 with both
Sign: positive means that the factor raises the gene's expression

RT-PCR - wt vs TF mutant (indirect evidence; PMID 37994650). Strain BY4741. Condition: YPD medium. Genes negatively regulated (1):
PHO4

RT-PCR - wt vs TF mutant (indirect evidence; PMID 37994650). Strain BY4741. Condition: YPD medium + 100microgram/ml Al3+. Genes negatively regulated (1):
PHO4

Systematic name: YML123C
Product: phosphate transporter PHO84
